Pathway figure: An update on stem cell therapy for Asherman syndrome
Paper: An update on stem cell therapy for Asherman syndrome. Ariel Benor, et al. J Assist Reprod Genet. 2020 Jul;37(7):1511-1529. PMC7376809, F1
Text mining of the figure suggests these Homo sapiens genes: GSK3B, APC, CTNNB1, SMAD4, SMAD2, SMAD3, SOX2, CDH1
Text mining of the figure suggests these Mus musculus genes: Apc, Ctnnb1, Smad4, Smad2, Smad3, Cdh1

Caption: A schematic diagram of the relationship between Wnt and TGF-β signaling pathway in EMT. TGF-β signal is involved in many steps of Wnt signaling pathway, which ultimately accumulate β-catenin and then promote the EMT and fibrosis. TGF-β mediates decreased expression of the Wnt antagonist Dickkopf-1 via a p38-dependent manner while also stimulates Wnt signaling by inhibiting GSK-3β or promoting Smad4 and Smad2/3 complex to increase β-catenin in the cytoplasm and nucleus. TGF-β signal is also activated by SOX2 through the repression of TIF1γ. SOX2 could also promote the Wnt signaling pathway by transcriptional enhancement of β-catenin []
